Target: COPG2
Organism: Homo sapiens
Identifier: Q9UBF2
Protein name: Coatomer subunit gamma-2

Regulation collected from pathway and interaction resources:
Binding partners, no direction known: COPB1 [HINT, HPRD, SPIKE; PMID 11409905, 35271311, 16713569]; COPE [HINT, HPRD, SPIKE; PMID 10921873, 33961781, 35271311, 16189514]; COPG1 [HINT, HPRD; PMID 11056392, 33961781]; COPZ1 [HINT, HPRD; PMID 11056392, 33961781, 35271311]

Intercellular roles and location: intracellular